Schematic of the pathway for the synthesis of the acetyl protected platinum spermidine complexes 2–4
Amide-Based Prodrugs of Spermidine-Bridged Dinuclear Platinum. Synthesis, DNA Binding, and Biological Activity. Alexander Hegmans, et al. J Med Chem. ;51(7):2254-2260. PMC2803320, F3
